Reaction: UDP (MNXM1102130) + G00031 (MNXM9263) = UDP-N-acetyl-D-glucosamine (MNXM736712) + N-Acetyl-alpha-D-galactosaminyl-polypeptide (MNXM7559)
Not balanced or not checked.
Compounds:
- UDP (MNXM1102130; keggG:G10619)
- G00031 (MNXM9263; keggG:G00031)
- UDP-N-acetyl-D-glucosamine (MNXM736712; keggG:G10610)
- N-Acetyl-alpha-D-galactosaminyl-polypeptide (MNXM7559; keggC:C04387), C8H14NO6*, charge 0, SMILES [*]O[C@H]1O[C@H](CO)[C@H](O)[C@H](O)[C@H]1NC(C)=O

The same reaction in each source database:
- KEGG: UDP-N-acetyl-D-glucosamine + Tn antigen <=> UDP + G00031

Names: beta-1,3-galactosyl-O-glycosyl-glycoprotein beta-1,6-N-acetylglucosaminyltransferase; acetylgalactosaminyl-O-glycosyl-glycoprotein beta-1,6-N-acetylglucosaminyltransferase
EC numbers: 2.4.1.102 (beta-1,3-galactosyl-O-glycosyl-glycoprotein beta-1,6-N-acetylglucosaminyltransferase); 2.4.1.148 (acetylgalactosaminyl-O-glycosyl-glycoprotein beta-1,6-N-acetylglucosaminyltransferase)
Source identifiers: KEGG R05910
MetaNetX MNXR109938
